Arabidopsis thaliana: enzymatic reactions outside pathways, EC 2.7 (part 2 of 2)

Source: AraCyc

Reactions (part 2 of 2):
- a single stranded DNA + a 2'-deoxyribonucleoside 5'-triphosphate => ssDNA/pppN(pdN)ₙ₋1 hybrid + pyrophosphate (EC 2.7.7.102; RXN-20059)
   enzyme: DNA primase AEP, encoded by AT5G52800, AT5G41880
- a nucleoside diphosphate + ATP <=> a nucleoside triphosphate + ADP (EC 2.7.4.6; NUCLEOSIDE-DIP-KIN-RXN)
   enzyme: nucleoside-diphosphate kinase, encoded by AT4G11010, AT4G23900, AT4G23895, AT1G17410
   enzyme: nucleoside-pyrophosphate kinase 1 monomer, encoded by AT4G09320.1
   enzyme: Nucleoside pyrophosphate kinase II, chloroplastic, encoded by AT5G63310; evidence: PMID 15465053, 15561724, 12506203, 15927941. Note: The cDNA encoding nucleoside diphosphate kinase 2 (AtNDK-2) was identified from Arabidopsis thaliana and recombinant expressed in E. coli. The molecular function of catalyzing the exchange transfer of a γ-phosphoryl group from a nucleoside triphosphate to a nucleoside diphosphate was confirmed with purified recombinant protein and the structure and mode of action demonstrated in the crystallized protein [PMID 15465053]. AtNDK-2 has been shown to be involved in the phytochrome mediated growth and developmental processes by interacting with the C-terminal domain of phytochrome A (PhyA) [PMID 15561724]. In addition AtNDK-2 takes part in cellular redox regulation by interacting with activated mitogen-activated protein kinases (MAPKs) conferring tolerance to environmental stresses such as reactive oxygen species (ROS) accumulation [PMID 12506203]. Furthermore, AtNDK-2 has been reported to be involved in auxin-regulated processes, particularly through the mediation of polar auxin transport [PMID 15927941].
- D-glyceraldehyde + ATP => H+ + D-glyceraldehyde 3-phosphate + ADP (EC 2.7.1.28; TRIOKINASE-RXN)
   enzyme: triokinase, encoded by AT1G48430, AT3G17770
- UTP + a sugar 1-phosphate + H+ <=> pyrophosphate + a UDP-sugar (EC 2.7.7.64; 2.7.7.64-RXN)
   enzyme: UDP-sugar pyrophosphorylase, encoded by AT5G52560; evidence: PMID 16757173, 19509290. Note: USP is a UDP-sugar pyrophosphorylase with a broad substrate specificity [PMID 16757173, 17341835]. Therefore it is likely to participate in several related nucleotide sugar salvage pathways. It may also contribute to the de novo biosynthesis of UDP-GlcA via the UDP-α-D-glucuronate biosynthesis (from myo-inositol) pathway [PMID 16757173]. In one study, it was shown to have a preference for α-D-glucuronate 1-phosphate in the forward direction and UDP-α-D-glucuronate in the reverse direction in vitro. The enzyme also had a strict preference for UTP as a nucleotide donor and required Mn2+ or Mg2+ but did not function with Ca2+ [PMID 16757173]. There is some disagreement about whether the enzyme acts on β-L-arabinose 1-phosphate and α-D-xylose 1-phosphate at physiologically relevant levels [PMID 16757173, 17341835]. There was also no direct characterization of the ability of USP to act on α-D-galacturonate 1-phosphate (GalA-1-P), however, if purified recombinant USP is added to a reaction mixture containing the products of GalAK, including GalA-1-P, then UDP-α-D-galacturonate is formed [PMID 19509290]. Expression analysis indicates that USP transcripts are present in Arabidopsis seedlings, rosettes, and inflorescences and UDP-glucuronate pyrophosphorylase activity can also be detected in these organs and tissues although it cannot be conclusively attributed to USP [PMID 16757173].
   enzyme: ADP:glucose-1-phosphate adenylyltransferase, encoded by AT5G18200; evidence: PMID 16519510
   enzyme: UDP-N-acetylglucosamine diphosphorylase 2, encoded by AT2G35020; evidence: PMID 20557289. Note: UDP-N-acetylglucosamine (UDP-GlcNAc) is an essential precursor for glycoprotein and glycolipid biosynthesis in plants and it can also serve as a regulatory modification on signaling proteins. This enzyme, GlcNAc1pUT2, is capable of synthesizing UDP-N-acetyl-α-D-glucosamine (UDP-GlcNAc) from UTP and N-acetyl-α-D-glucosamine 1-phosphate in vitro [PMID 20557289]. It can also catalyze the reverse reaction using UDP-GlcNAc and the less common 4-epimer, UDP-N-acetyl-D-galactosamine (UDP-GalNAc) [PMID 20557289]. In addition, unlike the related protein GlcNAc1pUT1, this enzyme can also act on α-D-glucopyranose 1-phosphate.
- D-myo-inositol (1,4,5)-trisphosphate + 2 ATP => D-myo-inositol 1,3,4,5,6-pentakisphosphate + 2 ADP + 2 H+ (EC 2.7.1.151; RXN-13197)
   enzyme: Inositol polyphosphate multikinase beta, encoded by IPK2β (AT5G61760); evidence: PMID 16107538, 12226109. Note: The Arabidopsis thaliana gene IPK2β encodes a protein with inositol polyphosphate 6-/3-/5-kinase activity. AtIpk2β's 6-/3-kinase activity is predominant, and this enzyme was shown to convert Ins(1,4,5)P3 to Ins(1,3,4,5,6)P5, predominantly via an Ins(1,4,5,6)P4 intermediate. This enzyme was also shown to display a novel 5-kinase activity towards Ins(1,3,4,6)P4 and Ins(1,2,3,4,6)P5 [PMID 12226109]. The protein was recombinantly expressed in E.coli and purified to test its substrate specificity. The enzyme was also shown to restore inositol polyphosphate production and the temperature-sensitive growth of ipk2Δ yeast mutant lacking but not that of yeast mutants ipk1Δ or kcs1Δ [PMID 12226109].
   enzyme: Inositol polyphosphate multikinase alpha, encoded by IPK2α (AT5G07370); evidence: PMID 16107538, 12226109. Note: The Arabidopsis thaliana gene IPK2α encodes a protein with inositol polyphosphate 6-/3-/5-kinase activity. AtIpk2α 6-/3-kinase activity is predominant, and this enzyme was shown to convert Ins(1,4,5)P3 to Ins(1,3,4,5,6)P5, predominantly via an Ins(1,4,5,6)P4 intermediate. This enzyme was also shown to display a novel 5-kinase activity towards Ins(1,3,4,6)P4 and Ins(1,2,3,4,6)P5 [PMID 12226109]. The protein was recombinantly expressed in E.coli and purified to test its substrate specificity. The enzyme was also shown to restore inositol polyphosphate production and the temperature-sensitive growth of ipk2Δ yeast mutant lacking but not that of yeast mutants ipk1Δ or kcs1Δ [PMID 12226109].
- ATP + GTP => pppGpp + AMP + H+ (EC 2.7.6.5; GTPPYPHOSKIN-RXN)
   enzyme: GTP diphosphokinase, encoded by AT4G02260, CRSH (AT3G17470), AT1G54130, AT3G14050
- geranylgeraniol + ATP => H+ + all-trans-geranyl-geranyl monophosphate + ADP (EC 2.7.1.216; RXN-12325)
   enzyme: geranylgeraniol kinase, encoded by AT5G58560; evidence: PMID 21395888, 17425716. Note: FOLK is a farnesol kinase that can also act on geraniol and geranylgeraniol [PMID 21395888]. This enzyme might play a role in protecting Arabidopsis cells from a toxic build-up of several intermediates produced during the removal and recycling of farnesylated compounds from farnesylated proteins [PMID 17425716]. Experiments performed using membranes from Arabidopsis demonstrate that the enzyme responsible for producing (2E,6E)-farnesyl phosphate (FP) can accept ATP, CTP, GTP, or UTP. FOLK appears to be the sole enzyme responsible for this activity in Arabidopsis thaliana because folk mutants that do not express the gene have no measurable farnesol kinase activity [PMID 21395888]. Expression of this enzyme in yeast also led to the production of FP, however, the nucleotide preference of the enzyme could not be determined in that experimental system. There was no indication that FOLK phosphorylated FP to produce (2E,6E)-farnesyl phosphate in yeast. These results, in combination with the work done using Arabidopsis membrane fractions, indicate that a separate CTP-dependent enzyme likely acts as the FP kinase in Arabidopsis thaliana [PMID 21395888]. Interestingly, the phenotype of folk mutants reveals that they may play a role in abscisic acid signaling and carpel formation in Arabidopsis thaliana [PMID 21395888].
- a D-hexose + ATP => D-hexose 6-phosphate + ADP + H+ (EC 2.7.1.1; HEXOKINASE-RXN)
   enzyme: hexokinase, encoded by AT1G47845
   enzyme: hexokinase, encoded by HXK2 (AT2G19860); evidence: PMID 9014361, 10402427. Note: The Arabidopsis thaliana gene HXK2 was selected for its ability to complement the phenotype of the hxk1 hxk2 yeast double mutant, which completely lacks hexokinase (HXK) activity. The gene allowed the recombinant yeast strains to grown on media supplemented with fructose [PMID 9014361]. In spite of their ability to confer fructose utilization to the recombinant yeast, the enzyme encoded by this gene is unlikely to be a fructokinase as it is able to phosphorylate glucose (data not shown in [PMID 9014361]). A later study showed that its paralog Hexokinase-1 was indeed able to catalyze the phosphorylation of both glucose and fructose [PMID 10402427], although the enzyme shows a definite preference for the former. This, however, has not been demonstrated for the enzyme encoded by HXK2.
   enzyme: Probable hexokinase-like 2 protein, encoded by AT4G37840
   enzyme: Hexokinase-4, encoded by AT3G20040
   enzyme: Hexokinase-3, encoded by AT1G50460
   enzyme: hexokinase, encoded by HXK1 (AT4G29130); evidence: PMID 10402427, 9014361, 16376570. Note: The Arabidopsis thaliana gene HXK1 was selected for its ability to complement the phenotype of the hxk1 hxk2 yeast double mutant, which completely lacks hexokinase (HXK) activity. The gene allowed the recombinant yeast strains to grown on media supplemented with fructose [PMID 9014361]. In spite of their ability to confer fructose utilization to the recombinant yeast, the enzyme encoded by this gene is unlikely to be a fructokinase as it is able to phosphorylate glucose (data not shown [PMID 9014361]). However, a later study showed that the enzyme was indeed able to catalyze the phosphorylation of both glucose and fructose [PMID 10402427], although the enzyme shows a definite preference for the former.
   enzyme: Hexokinase-like 1 protein, encoded by AT1G47840
- (2E,6E)-farnesol + ATP => H+ + (2E,6E)-farnesyl phosphate + ADP (EC 2.7.1.216; RXN-12304)
   enzyme: farnesol kinase, encoded by AT5G58560; evidence: PMID 21395888, 17425716. Note: FOLK is a farnesol kinase that can also act on geraniol and geranylgeraniol [PMID 21395888]. This enzyme might play a role in protecting Arabidopsis cells from a toxic build-up of several intermediates produced during the removal and recycling of farnesylated compounds from farnesylated proteins [PMID 17425716]. Experiments performed using membranes from Arabidopsis demonstrate that the enzyme responsible for producing (2E,6E)-farnesyl phosphate (FP) can accept ATP, CTP, GTP, or UTP. FOLK appears to be the sole enzyme responsible for this activity in Arabidopsis thaliana because folk mutants that do not express the gene have no measurable farnesol kinase activity [PMID 21395888]. Expression of this enzyme in yeast also led to the production of FP, however, the nucleotide preference of the enzyme could not be determined in that experimental system. There was no indication that FOLK phosphorylated FP to produce (2E,6E)-farnesyl phosphate in yeast. These results, in combination with the work done using Arabidopsis membrane fractions, indicate that a separate CTP-dependent enzyme likely acts as the FP kinase in Arabidopsis thaliana [PMID 21395888]. Interestingly, the phenotype of folk mutants reveals that they may play a role in abscisic acid signaling and carpel formation in Arabidopsis thaliana [PMID 21395888].
- a maltodextrin + ATP + H2O => a 6-phosphogluco-maltodextrin + AMP + phosphate (EC 2.7.9.4; RXN-12201)
   enzyme: glucan, water dikinase, encoded by GWD (AT1G10760); evidence: PMID 19325165, 18419779, 11487701. Note: GWD (glucan, water dikinase) is a monomeric protein found in the plastid that plays a crucial role in starch degradation [PMID 19325165]. By phosphorylating the hydroxyl group on the C6 carbon of glucosyl residues in starch, GWD appears to cause structural changes in starch that put it in a transition state where the phosphoglucan chains become less ordered, though they are still insoluble [PMID 19325165]. These glucans can then served as good substrates for the downstream enzyme PWD that promotes solubilization of the starch [PMID 15618411, 18419779, 19325165]. In in vitro experiments, GWD shows a preference for the model substrate crystalline maltodextrin, and has a specific activty of 56.3 +/- 4 nmol phosphate incorporated mg^-1 protein min^-1 with it. Crystalline maltodextrin adopts a B-type allomorph, also found in the starch of Arabidopsis leaves, potato leaves, and potato tubers, and starch in these tissues can be acted on by GWD, but the level of activity is significantly reduced. The next highest level of activity, measured for Arabidopsis leaves that lack functional GWD, is only 11.2 +/- 1.4 nmol phosphate incorporated mg^-1 protein min-1[PMID 18419779]. Within glucan chains, this enzymes seems to prefer phosphorylating the hydroxyl group on the C6 carbon of glucose [PMID 11487701, 16914145]. Analysis of the products formed by incubation of GWD with crystalline maltodextrin indicate it can form mono-, di-, and triphosphate glucan chains with degrees of polymerization ranging from 10-37 residues [PMID 18419779]. GWD activity in vivo is expected to be high during the night when transitory starch reserves created during photosynthesis in the leaf are broken down to form usable sugars, such as sucrose. Consistent with this model, there is evidence that GWD mRNA levels peak at the end of the light period, however, there is no evidence that the GWD protein levels change throughout the day [PMID 11487701]. The biological activity of this enzyme in vivo is supported by the phenotype of the sex1 GWD mutants that have reduced levels of glucose-6-phosphate in their starch. The elevated level of overall starch in these mutants highlights the importance of GWD for starch degradation [PMID 11487701].
- a 6-phosphogluco-maltodextrin + n ATP + n H2O => a poly-6-phosphogluco-maltodextrin + n AMP + n phosphate (EC 2.7.9.5; RXN-12202)
   enzyme: phosphoglucan, water dikinase, encoded by GWD (AT1G10760); evidence: PMID 19325165, 18419779, 11487701. Note: GWD (glucan, water dikinase) is a monomeric protein found in the plastid that plays a crucial role in starch degradation [PMID 19325165]. By phosphorylating the hydroxyl group on the C6 carbon of glucosyl residues in starch, GWD appears to cause structural changes in starch that put it in a transition state where the phosphoglucan chains become less ordered, though they are still insoluble [PMID 19325165]. These glucans can then served as good substrates for the downstream enzyme PWD that promotes solubilization of the starch [PMID 15618411, 18419779, 19325165]. In in vitro experiments, GWD shows a preference for the model substrate crystalline maltodextrin, and has a specific activty of 56.3 +/- 4 nmol phosphate incorporated mg^-1 protein min^-1 with it. Crystalline maltodextrin adopts a B-type allomorph, also found in the starch of Arabidopsis leaves, potato leaves, and potato tubers, and starch in these tissues can be acted on by GWD, but the level of activity is significantly reduced. The next highest level of activity, measured for Arabidopsis leaves that lack functional GWD, is only 11.2 +/- 1.4 nmol phosphate incorporated mg^-1 protein min-1[PMID 18419779]. Within glucan chains, this enzymes seems to prefer phosphorylating the hydroxyl group on the C6 carbon of glucose [PMID 11487701, 16914145]. Analysis of the products formed by incubation of GWD with crystalline maltodextrin indicate it can form mono-, di-, and triphosphate glucan chains with degrees of polymerization ranging from 10-37 residues [PMID 18419779]. GWD activity in vivo is expected to be high during the night when transitory starch reserves created during photosynthesis in the leaf are broken down to form usable sugars, such as sucrose. Consistent with this model, there is evidence that GWD mRNA levels peak at the end of the light period, however, there is no evidence that the GWD protein levels change throughout the day [PMID 11487701]. The biological activity of this enzyme in vivo is supported by the phenotype of the sex1 GWD mutants that have reduced levels of glucose-6-phosphate in their starch. The elevated level of overall starch in these mutants highlights the importance of GWD for starch degradation [PMID 11487701].
- CTP + bisoleoyl phosphatidate + H+ <=> CDP-1-18:1(9Z)-2-18:1(9Z)-glycerol + pyrophosphate (EC 2.7.7.41; RXNQT-4387)
   enzyme: dioleoyl phosphatidate cytidylyltransferase, encoded by CDS4 (AT2G45150); located in plastid membrane, plastid
- D-ribofuranose + ATP => D-ribofuranose 5-phosphate + ADP + H+ (EC 2.7.1.15; RIBOKIN-RXN)
   enzyme: ribokinase, encoded by AT5G43910, AT1G17160
- 1-carboxyvinyl carboxyphosphonate => carboxyphosphinopyruvate (EC 2.7.8.23; RXN-10827)
   enzyme: carboxyvinyl-carboxyphosphonate phosphorylmutase, encoded by AT1G77060, AT1G21440
- GDP-α-D-glucose + α-D-mannose 1-phosphate => α-D-glucopyranose 1-phosphate + GDP-α-D-mannose (EC 2.7.7.69; RXN-22065)
   enzyme: GDP-L-galactose phosphorylase 2, encoded by VTC5 (AT5G55120); evidence: PMID 17877701. Note: Two genes, VTC2 and VTC5, in the Arabidopsis genome encode the GDP-L-galactose phosphorylase enzyme for ascorbate biosynthesis. VTC5 is generally expressed at a 100- to 1000-fold lower level than VTC2. VTC5 knockout mutants retain 80% of the wild-type ascorbate level suggesting VTC2 is the major isozyme. Double mutants of VTC2 VTC5 show growth arrest upon germination indicating that both enzymes are necessary for ascorbate biosynthesis.
   enzyme: GDP-L-galactose phosphorylase 1, encoded by VTC2 (AT4G26850); evidence: PMID 17877701. Note: Two genes, VTC2 and VTC5, in the Arabidopsis genome encode the GDP-L-galactose phosphorylase enzyme for ascorbate biosynthesis. VTC5 is generally expressed at a 100- to 1000-fold lower level than VTC2. VTC5 knockout mutants retain 80% of the wild-type ascorbate level suggesting VTC2 is the major isozyme. Double mutants of VTC2 VTC5 show growth arrest upon germination indicating that both enzymes are necessary for ascorbate biosynthesis.
- 1-O-alkyl-sn-glycerol + ATP => a 1-alkyl-sn-glycerol 3-phosphate + ADP + H+ (EC 2.7.1.93; ALKYLGLYCEROL-KINASE-RXN)
   enzyme: alkylglycerol kinase, encoded by AT3G25850
- pppAACA-mRNAs + GDP + H+ => G5pppAACA-mRNAs + pyrophosphate (EC 2.7.7.88; RXN-15515)
   enzyme: GDP polyribonucleotidyltransferase, encoded by AT4G23020
- D-xylulose + ATP => H+ + D-xylulose 5-phosphate + ADP (EC 2.7.1.17; XYLULOKIN-RXN)
   enzyme: xylulokinase, encoded by AT5G49650
